[125I]PYY (pig)
Type: peptide

Targets:
- Y1 receptor [NPY1R] (agonist, full agonist; pKd 10.2; human; PMID 16097949)
- Y1 receptor [NPY1R] (agonist, full agonist; pKd 9.1; human; PMID 1317848)
- Y4 receptor [NPY4R] (agonist, full agonist; pKd 9.8; human; PMID 7493937)